Synephrine
Cavia porcellus, Comparative Toxicogenomics Database, MeSH D013578

Effects on cell and tissue processes:
- Synephrine results in increased lipid catabolic process, in Adipocytes, White (PMID 10344530)
- Propranolol inhibits the reaction [Synephrine inhibits the reaction [Acetylcholine results in increased positive regulation of smooth muscle contraction]], in Trachea, Muscle, Smooth (PMID 19363516)
- Synephrine inhibits the reaction [Acetylcholine results in increased positive regulation of smooth muscle contraction], in Trachea, Muscle, Smooth (PMID 19363516)
